MNXR165810: ferredoxin--NAD(+) reductase

Reaction: 2 oxidized [2Fe-2S]-[ferredoxin] (MNXM1089881) + NADH (MNXM10) = 2 reduced [2Fe-2S]-[ferredoxin] (MNXM1089882) + NAD(+) (MNXM8)
Not balanced or not checked.
Compounds:
- oxidized [2Fe-2S]-[ferredoxin] (MNXM1089881; rheaG:10000)
- NADH (MNXM10; chebi:57945), C21H27N7O14P2, charge -2, SMILES NC(=O)C1=CN([C@@H]2O[C@H](COP(=O)([O-])OP(=O)([O-])OC[C@H]3O[C@@H](N4C=NC5=C4N=CN=C5N)[C@H](O)[C@@H]3O)[C@@H](O)[C@H]2O)C=CC1
- reduced [2Fe-2S]-[ferredoxin] (MNXM1089882; rheaG:10001)
- NAD(+) (MNXM8; chebi:57540), C21H26N7O14P2, charge -1, SMILES NC(=O)C1=CC=C[N+]([C@@H]2O[C@H](COP(=O)([O-])OP(=O)([O-])OC[C@H]3O[C@@H](N4C=NC5=C4N=CN=C5N)[C@H](O)[C@@H]3O)[C@@H](O)[C@H]2O)=C1
EC numbers: 1.18.1.3 (ferredoxin--NAD(+) reductase); 1.18.1.7 (ferredoxin--NAD(P)(+) reductase (naphthalene dioxygenase ferredoxin-specific))

The same reaction in each source database:
- Rhea 16521: 2 reduced [2Fe-2S]-[ferredoxin] + NAD(+) + H(+) = 2 oxidized [2Fe-2S]-[ferredoxin] + NADH
